Timnodonyl carnitine (Homo sapiens): relations recorded in Recon X
The pairs below are inferred automatically from reactions and complexes. Any citations are for those, not for the pair itself.

Timnodonyl carnitine is produced from (5Z,8Z,11Z,14Z,17Z)-icosapentaenoyl-CoA; (R)-carnitine.
Timnodonyl carnitine is used to produce (5Z,8Z,11Z,14Z,17Z)-icosapentaenoyl-CoA; (R)-carnitine.
Timnodonyl carnitine reacts with coenzyme A(4-).